Transport systems of one family in the Transporter Classification Database (Viral Fusion Pores).

The poxvirus entry protein complex of Vaccinia virus WR. F9 and L1 are homologous, and G9 and J5 may be homologous as well. Loss of the 35-amino acid hydrophobic O3 protein is partially compensated by mutations in the transmembrane domains of other entry proteins (Tak et al. 2021).
Example: Poxvirus entry complex of Vaccinia virus WR. A16; Hemagglutinin; 314aas; 2TMSs. (Q01218) A21; Virion membrane protein. (P68712) A28 Viral replication protein. (P68633) F9 (P68453) G3 (P68458) G9; Myristoylated protein G9. (P07611) H2 (P08583) I2 (P68606) J5 (P33055) L1 (P07612) L5 (P68623) O3 (P0CK22) [Viruses]
Substrates: molecule
Proteins: OPG185 (Q01218) - Protein OPG185 - Vaccinia virus (strain Western Reserve) (VACV) (Vaccinia virus (strain WR)) - 1 TMS; OPG147 (P68712) - Virion membrane protein OPG147 - Vaccinia virus (strain Western Reserve) (VACV) (Vaccinia virus (strain WR)) - 2 TMS - Virion membrane / Single-pass type III membrane protein; OPG155 (P68633) - Envelope protein OPG155 - Vaccinia virus (strain Western Reserve) (VACV) (Vaccinia virus (strain WR)) - 1 TMS; OPG053 (P68453) - EFC-associated protein OPG053 - Vaccinia virus (strain L-IVP) (VACV) - 1 TMS - Virion membrane / Single-pass membrane protein; OPG086 (P68458) - Entry-fusion complex protein OPG086 - Vaccinia virus (strain Western Reserve) (VACV) (Vaccinia virus (strain WR)) - 2 TMS; OPG094 (P07611) - Entry-fusion complex protein OPG094 - Vaccinia virus (strain Western Reserve) (VACV) (Vaccinia virus (strain WR)) - 1 TMS - Virion membrane / Single-pass type II membrane protein; OPG107 (P08583) - Protein OPG107 - Vaccinia virus (strain Western Reserve) (VACV) (Vaccinia virus (strain WR)) - 1 TMS - Virion membrane / Single-pass type III membrane protein; OPG078 (P68606) - Protein OPG078 - Vaccinia virus (strain Western Reserve) (VACV) (Vaccinia virus (strain WR)) - 1 TMS - Virion membrane / Single-pass membrane protein; OPG104 (P33055) - Protein OPG104 - Variola virus (isolate Human/India/Ind3/1967) (VARV) (Smallpox virus) - 1 TMS - Virion membrane / Single-pass membrane protein; OPG099 (P07612) - Entry-fusion complex associated protein OPG095 - Vaccinia virus (strain Western Reserve) (VACV) (Vaccinia virus (strain WR)) - 2 TMS - Virion membrane / Single-pass membrane protein; OPG099 (P68623) - Entry-fusion complex protein OPG094 - Vaccinia virus (strain Western Reserve) (VACV) (Vaccinia virus (strain WR)) - 2 TMS; OPG076 (P0CK22) - Entry-fusion complex protein OPG076 - Vaccinia virus (strain Copenhagen) (VACV) - 1 TMS - Virion membrane / Single-pass membrane protein
Structures: 1YPY, 2I9L, 4U6H

This is The Poxvirus Cell Entry Protein Complex (PEP-C) Family (TC 1.G.11).